bluR regulon
Escherichia coli str. K-12 substr. MG1655, Abasy Atlas

Regulator gene: b1162, DNA-binding transcriptional repressor BluR

Repressed targets (4):
- ariR (b1166), regulator of acid resistance, influenced by indole: strong evidence
- ymgC (b1167), protein involved in biofilm formation: strong evidence
- ymgA (b1165), protein involved in biofilm formation: strong evidence
- ycgZ (b1164), predicted protein: strong evidence
